Olfr731 (MGI:MGI:3030565)
Organism: Mus musculus
Type: Gene Ontology causal activity model

Annotated activities:
- Or4k6 acts causally upstream of or within sensory perception of smell [sequence alignment: PMID 14611657]
- Or4k6 acts causally upstream of or within G protein-coupled receptor signaling pathway [sequence alignment: PMID 14611657]
- Or4k6 has olfactory receptor activity [sequence alignment: PMID 14611657]
Other statements:
- Or4k6 (located in membrane) [sequence alignment: PMID 14611657]